Relations of Homo sapiens HAS2-AS1 in Comparative Toxicogenomics Database, through Pathway Commons

HAS2-AS1 is affected by aflatoxin B1 [PMID 27153756]; cisplatin [PMID 27392435]; propanal [PMID 26079696].